ACPA-related RA immunopathogenesis
Anti-Citrullinated Protein Antibodies in Patients with Rheumatoid Arthritis: Biological Effects and Mechanisms of Immunopathogenesis. Chao-Yi Wu, et al. Int J Mol Sci. 2020 Jun;21(11):4015. PMC7312469, F1

ACPA-related RA immunopathogenesis. ACPAs activate macrophages via IC formation and agonistic activity. They bind to the grp78 protein and TLR4 on the cell surface to elicit an inflammatory response. Additionally, through the binding of ICs and FcγR, proinflammatory cytokines and M-CSF are released (A). Neutrophils and ACPAs interact in a self-perpetuating manner. As NETosis releases massive amounts of citrullinated antigens to drive ACPA production, the ACPA formation of ICs promotes further neutrophil netting and the release of degradative enzymes and reactive oxygen species upon binding with FcγR (B). Autoreactive B cells baring surface ACPAs can serve as APCs to promote citrulline-specific T cell maturation/differentiation and secrete various proinflammatory cytokines (C). Direct ACPA targeting enhances osteoclast differentiation. The binding of ICs via FcγR activates osteoclasts and promotes proinflammatory cytokine production (D). ACPAs interact with citrullinated cellular proteins and enhance fibroblast migration (E). Complement activation takes place via both the classical pathway and the alternative pathway. ACPAs also cross-react with type II collagen within joint cartilage, resulting in joint destruction (F). ACPAs, anti-citrullinated peptide antibodies; RA, rheumatoid arthritis; TLR4, Toll-like receptor 4; FcγR, Fc gamma receptors; IC, immune complex; C5a, complement 5a; M-CSF, macrophage colony-stimulating factor.

Candidate Homo sapiens genes, from OCR of the figure and alias matching: PRTN3, C1QB, C1QA, TLR4, HSPA5, C2, PLAUR
